CLCA1 (Homo sapiens): relations recorded in Comparative Toxicogenomics Database

CLCA1 is affected by Resveratrol [PMID 26549244]; benzo[a]pyrene [PMID 27901495]; ceric oxide [PMID 29792201]; histamine [PMID 17622767].